Organism: Ralstonia
Source: RegPrecise 3
Regulator type: Transcription factor
Regulation mode: repressor
Genomes: Cupriavidus taiwanensis (11 genes); Ralstonia eutropha JMP134 (11 genes); Ralstonia metallidurans CH34 (11 genes); Ralstonia solanacearum GMI1000 (9 genes); Ralstonia eutropha H16 (11 genes); Ralstonia pickettii 12J (9 genes)
Most common sites: GCCGACCGACTGGTCGGTTTAT, ATTGACCGACCGGTCGGCTTAT, GCCGACCAACCGGTCGGTTAAT, ATTAACCGACCGGTTGGTCGGC, ATTAACCGACCGATCGGTTGGT, ATTTACCGACCGGCCGGTTGGT

Regulated gene orthologs, most conserved first:
- paaF (Enoyl-CoA hydratase (EC 4.2.1.17)): 6 of 6 genomes (RALTA_A2763, Reut_A3015, Rmet_3163, RSc2873, H16_A3311, Rpic_3115)
- paaY (thioesterase superfamily protein): 6 of 6 genomes (RALTA_A2764, Reut_A3016, Rmet_3164, RSc2874, H16_A3312, Rpic_3116)
- paaK (Phenylacetate-coenzyme A ligase (EC 6.2.1.30)): 6 of 6 genomes (RALTA_A2765, Reut_A3017, Rmet_3165, RSc2875, H16_A3313, Rpic_3117)
- paaA (Phenylacetate-CoA oxygenase, PaaA subunit): 6 of 6 genomes (RALTA_A2973, Reut_A3206, Rmet_3369, RSp0604, H16_A3520, Rpic_4567)
- paaB (Phenylacetate-CoA oxygenase, PaaB subunit): 6 of 6 genomes (RALTA_A2974, Reut_A3207, Rmet_3370, RSp0605, H16_A3521, Rpic_4566)
- paaC (Phenylacetate-CoA oxygenase, PaaC subunit): 6 of 6 genomes (RALTA_A2975, Reut_A3208, Rmet_3371, RSp0606, H16_A3522, Rpic_4565)
- paaD (Phenylacetate-CoA oxygenase, PaaD subunit): 6 of 6 genomes (RALTA_A2976, Reut_A3209, Rmet_3372, RSp0607, H16_A3523, Rpic_4564)
- paaE (Probable phenylacetic acid degradation NADH oxidoreductase paaE (EC 1.-.-.-)): 6 of 6 genomes (RALTA_A2977, Reut_A3210, Rmet_3373, RSp0608, H16_A3524, Rpic_4563)
- paaW (Protein of unknown function DUF3658/DUF1835): 4 of 6 genomes (RALTA_A2978, Reut_A3211, Rmet_3374, H16_A3525)
- paaR (Transcriptional regulator of phenylacetic acid degradation, TetR family): 4 of 6 genomes (RALTA_A2979, Reut_A3212, Rmet_3375, H16_A3526)
- paaG (Enoyl-CoA hydratase (EC 4.2.1.17)): 3 of 6 genomes (RALTA_A0085, Reut_A0110, H16_A0142)
- paaF2 (Enoyl-CoA hydratase (EC 4.2.1.17)): 3 of 6 genomes (Rmet_3162, RSc2872, Rpic_3114)

Regulog: PaaR - Ralstonia
Biological process: Phenylacetic acid degradation
Effector: Phenylacetyl-CoA
Regulator family: TetR
